# Runx3 (runt related transcription factor 3)

Organism: Mus musculus
Source: TRRUST v2
Content: regulatory links found by sentence-based text mining and checked by hand

Activated targets (5):
- Cldn7 (claudin 7): PMID 19706291
- Ifng (interferon gamma): PMID 20574006, 24415943
- Itgae (integrin alpha E, epithelial-associated): PMID 16034110
- Pirb (paired Ig-like receptor B): PMID 21555536
- Slc22a17 (solute carrier family 22 (organic cation transporter), member 17): PMID 19229297

Repressed targets (2):
- Ccr7 (C-C motif chemokine receptor 7): PMID 16027362
- Cd4 (CD4 antigen): PMID 16034110, 23310955, 24836425

Targets, direction not stated (1):
- Thbs1 (thrombospondin 1): PMID 23846726
